Ameliorative Effects of Arctiin and Arctigenin on the Oxidative Injury of Lung Induced by Silica via TLR-4/NLRP3/TGFB Signaling Pathway
The Ameliorative Effects of Arctiin and Arctigenin on the Oxidative Injury of Lung Induced by Silica via TLR-4/NLRP3/TGF-β Signaling Pathway. Xueying Liu, et al. Oxid Med Cell Longev. 2021;2021:5598980. PMC8313330, F6

Urine metabolic network (note: early metabolites in red, middle metabolites in yellow, and final metabolites in green).
